BFP (cpd36891) in ModelSEED biochemistry

formula C19H14Ca3N3OR4, charge 6; SMILES *Cc1c(NC(=O)Cc2ccc(*)cc2)ncc(-c2ccc(*)cc2)n1~[*](~[Ca+2])(~[Ca+2])~[Ca+2]

Synonyms: BFP-3Ca; a ground state blue fluorescent protein

MetaCyc BFP

Formed in:
- GFP + Excited-blue-fluorescent-proteins <=> BFP (rxn40735)
- Excited-blue-fluorescent-proteins <=> hn + BFP (rxn48193)
Consumed in:
- BFP <=> 3 Ca2+ + Apoaequorins + Coelenteramides (rxn42823)